Nebivolol
Oryctolagus cuniculus, Comparative Toxicogenomics Database, MeSH D000068577

Nebivolol binds to protein:
- ADRB1 (PMID 2462161)

Nebivolol results in decreased susceptibility to protein:
- EDN1 (PMID 18435936)

Nebivolol results in increased phosphorylation of protein:
- VASP (PMID 12692005)

Interactions in context:
- Nebivolol inhibits the reaction [CGP 12177 binds to ADRB1 protein] (PMID 2462161)
- Nebivolol inhibits the reaction [Dihydroalprenolol binds to ADRB1 protein] (PMID 2462161)
- Nebivolol inhibits the reaction [AGT protein modified form results in increased abundance of Superoxides] (PMID 12692005)
- Nebivolol inhibits the reaction [Cholesterol, Dietary results in decreased expression of NOS3 mRNA] (PMID 18435936)
- Nebivolol inhibits the reaction [NOS3 protein results in increased abundance of Superoxides] (PMID 12692005)
- Nebivolol inhibits the reaction [Cholesterol, Dietary results in increased expression of VCAM1 protein] (PMID 18435936)
